# C1z-C2y:O2x-*:C1a+C1z+C5x-C1a+C2y+C5x; C1z-C2y:O2x-*:C1b+C1z+C5x-C1b+C2y+C5x
KEGG reaction class RC01562 (atom-type changes at the reaction centre, the different atoms and the matched atoms)

[Substrate-product pairs]
* Menaquinone / 2,3-Epoxymenaquinone
* Phylloquinone / Vitamin K1 epoxide

[Reactions]
* Phylloquinone + Reduced acceptor + Oxygen <=> Vitamin K1 epoxide + Acceptor + H2O (R03510)
* Phylloquinone + Oxidized dithiothreitol + H2O <=> Vitamin K1 epoxide + Dithiothreitol (R03511)
* 2,3-Epoxymenaquinone + Dithiothreitol <=> Menaquinone + Oxidized dithiothreitol + H2O (R09992)

[Pathways]
* Ubiquinone and other terpenoid-quinone biosynthesis (rn00130)
* Metabolic pathways (rn01100)
* Biosynthesis of secondary metabolites (rn01110)
* Biosynthesis of cofactors (rn01240)

[Orthologs]
* vitamin-K-epoxide reductase (warfarin-sensitive) [EC:1.17.4.4] (K05357)
